Subunit: SLC18A1
Organism: Homo sapiens

Complexes listed under this subunit:
1. 5-HT_byTPH1_and_SLC18A1: TPH1, SLC18A1 [CellChatDB, CellPhoneDB]
2. 5-HT_byTPH2_and_SLC18A1: SLC18A1, TPH2 [CellChatDB, CellPhoneDB]
3. Adrenaline_byPNMT_and_SLC18A1: PNMT, SLC18A1 [CellChatDB, CellPhoneDB]
4. Noradrenaline_byDBH_and_SLC18A1: DBH, SLC18A1 [CellChatDB, CellPhoneDB]
5. SLC18A1 x2 [PDB; PDB:8tgl, PDB:8tgg, PDB:8tgi, PDB:8tgm, PDB:8tgh, PDB:8tgn, PDB:8tgk, PDB:8tgj]